Organism: Homo sapiens
Source: PhosphoSitePlus regulatory sites

Modified sites with a known effect (2):
- T276 phosphorylation: LGGGRVKtWKRRWFI | domain PH | function: molecular association, regulation; protein conformation | process: signaling pathway regulation | note: association with membranes, activation of Arf6 | PMID 24303080
- S392 phosphorylation: AARKKRIsVKKKQEQ | function: protein stabilization; molecular association, regulation; intracellular localization; protein conformation | protein binding: ATP6V0A2 (disrupted) | note: increases both the helicity and stability of the C-terminus, formation of salt bridges between p-S392 and Arg390,Lys395, and Lys396 | PMID 10531036; 20153292; 24083777

Protein: CYTH2 (cytohesin 2)
Protein type: GEF; GEF, ARF
UniProt: Q99418
